A compound

[Properties]
* Formula: C15H24
* Exact mass: 204.1878
* Mol weight: 204.35

[Classification]
* Phytochemical compounds > Terpenoids > Sesquiterpenoids (C15) > Bisabolanes

Name of this compound: alpha-Bergamotene
KEGG compound C17088

[Cross-references]
* CAS: 17699-05-7
* PubChem: 96023563
* ChEBI: 62755
* KNApSAcK: C00048311
* NIKKAJI: J38.585I
